Pathway figure: Immunometabolic pathway during mycobacterial infection
Paper: An Interplay Between Autophagy and Immunometabolism for Host Defense Against Mycobacterial Infection. Seungwha Paik, et al. Front Immunol. 2020;11:603951. PMC7688515, F1
Possible Homo sapiens genes, matched automatically to the figure's text: PPARA, TFEB, IL1B

Caption: Immunometabolic pathway during mycobacterial infection. Mtb intervene in host cell lipid metabolism for its own intracellular survival. During the metabolic reprogramming process, innate immune responses are induced to regulate the host defense system. For example, Mtb infection in macrophages restricts aerobic glycolysis and IL-1β production through upregulation of miR-21. Moreover, Mtb utilizes lipid synthesis and FAO process to obtain energy and building blocks for membrane synthesis. Inhibition of FAO leads to the enhancement of mitoROS, which promote xenophagy in macrophages infected with Mtb. However, there are also controversial results that FAO is promoted by PPAR-α, which mediates anti-mycobacterial immune defense through lysosomal biogenesis and autophagy activation, via TFEB. The elevation of oxLDL promotes the macrophage lysosomal dysfunction, which contributes to impaired control of intracellular Mtb and host defense. Simvastatin, an oral HMG-CoA reductase inhibitor, decreases plasma cholesterol levels and exhibits host protection against Mtb through autophagy induction in monocytes.
